Reaction: trans-1,2-Dimethylstyrene 7,8-oxide (MNXM1100164) + H2O (WATER) = 2-phenyl-1,2-propanediol (MNXM481184)
Not balanced or not checked.

The same reaction in each source database:
- SABIO-RK: H2O + trans-1,2-Dimethylstyrene 7,8-oxide = 2-Phenylpropane-1,2-diol

Names: soluble epoxide hydrolase
EC numbers: 3.3.2.10 (soluble epoxide hydrolase)
Source identifiers: SABIO-RK 15012
MetaNetX MNXR172801
